A human gene variant entry

[Variations]
  mutations; OmimVar: 601982

[Networks]
  Base excision repair (nt06504)

[Diseases]
  Renal cell carcinoma (H00021)

The variant described above: OGG1 mutation
KEGG variant 4968v1, Homo sapiens
Type: Loss of function
Gene: OGG1  8-oxoguanine DNA glycosylase

[References]
  Audebert M et al. Alterations of the DNA repair gene OGG1 in human clear cell carcinomas of the kidney. Cancer Res 60:4740-4 (2000) PMID:10987279
